# MLF2 (myeloid leukemia factor 2)

Organism: Homo sapiens
Source: PhosphoSitePlus regulatory sites

Modified sites with a known effect (1):
- S28 phosphorylation: AIHRQHMsRMLSGGF | domain Mlf1IP | function: activity, induced | process: carcinogenesis, induced; cell growth, induced | PMID 31831854

Protein type: Cell adhesion
UniProt: Q15773
